Relations of Homo sapiens NOG in Comparative Toxicogenomics Database, through Pathway Commons (part 4 of 5)
This database curates links between chemicals and genes. Its gene-to-gene pairs are inferred by rule, often only because both genes are linked to the same chemical, so the cited papers may not show a direct effect.

NOG controls expression of PDGFA [PMID 27188386]; PDGFB [PMID 27188386]; PDGFC [PMID 27188386]; PDGFRA [PMID 27188386]; PDIA5 [PMID 27188386]; PDIK1L [PMID 27188386]; PDK1 [PMID 27188386]; PDK3 [PMID 27188386]; PDLIM1 [PMID 27188386]; PDLIM3 [PMID 27188386]; PDLIM4 [PMID 27188386]; PDLIM5 [PMID 27188386]; PDLIM7 [PMID 27188386]; PDP1 [PMID 27188386]; PDPN [PMID 27188386]; PDS5A [PMID 27188386]; PDSS2 [PMID 27188386]; PDYN [PMID 27188386]; PDZD2 [PMID 27188386]; PDZRN3 [PMID 27188386]; PEA15 [PMID 27188386]; PEAK1 [PMID 27188386]; PEAR1 [PMID 27188386]; PEG10 [PMID 27188386]; PELI1 [PMID 27188386].
NOG controls expression of PELO [PMID 27188386]; PENK [PMID 27188386]; PER1 [PMID 27188386]; PER2 [PMID 27188386]; PER3 [PMID 27188386]; PERP [PMID 27188386]; PEX13 [PMID 27188386]; PEX19 [PMID 27188386]; PEX2 [PMID 27188386]; PFKFB1 [PMID 27188386]; PFKFB2 [PMID 27188386]; PFKP [PMID 27188386]; PFN2 [PMID 27188386]; PGAP1 [PMID 27188386]; PGAP3 [PMID 27188386]; PGBD4 [PMID 27188386]; PGF [PMID 27188386]; PGM1 [PMID 27188386]; PGM2 [PMID 27188386]; PGM2L1 [PMID 27188386]; PGM5 [PMID 27188386]; PGRMC2 [PMID 27188386]; PHACTR2 [PMID 27188386]; PHACTR3 [PMID 27188386]; PHC1 [PMID 27188386].
NOG controls expression of PHC2 [PMID 27188386]; PHF1 [PMID 27188386]; PHF10 [PMID 27188386]; PHF11 [PMID 27188386]; PHF13 [PMID 27188386]; PHF2 [PMID 27188386]; PHF20L1 [PMID 27188386]; PHF21B [PMID 27188386]; PHF3 [PMID 27188386]; PHF6 [PMID 27188386]; PHIP [PMID 27188386]; PHLDA1 [PMID 27188386]; PHLDA2 [PMID 27188386]; PHLDA3 [PMID 27188386]; PHLDB2 [PMID 27188386]; PHOSPHO2 [PMID 27188386]; PHTF2 [PMID 27188386]; PHYH [PMID 27188386]; PHYHD1 [PMID 27188386]; PHYHIP [PMID 27188386]; PHYKPL [PMID 27188386]; PI15 [PMID 27188386]; PI4K2B [PMID 27188386]; PIAS1 [PMID 27188386]; PIAS2 [PMID 27188386].
NOG controls expression of PIAS3 [PMID 27188386]; PICALM [PMID 27188386]; PID1 [PMID 27188386]; PIDD1 [PMID 27188386]; PIERCE1 [PMID 27188386]; PIERCE2 [PMID 27188386]; PIEZO1 [PMID 27188386]; PIEZO2 [PMID 27188386]; PIF1 [PMID 27188386]; PIGH [PMID 27188386]; PIGL [PMID 27188386]; PIK3AP1 [PMID 27188386]; PIK3C2A [PMID 27188386]; PIK3CA [PMID 27188386]; PIK3CB [PMID 27188386]; PIK3R1 [PMID 27188386]; PIK3R3 [PMID 27188386]; PIK3R5 [PMID 27188386]; PIM1 [PMID 27188386]; PIM2 [PMID 27188386]; PIMREG [PMID 27188386]; PINLYP [PMID 27188386]; PIP4K2A [PMID 27188386]; PIP4P2 [PMID 27188386]; PIP5K1B [PMID 27188386].
NOG controls expression of PIPOX [PMID 27188386]; PIR [PMID 27188386]; PITPNA [PMID 27188386]; PITPNC1 [PMID 27188386]; PITPNM2 [PMID 27188386]; PITPNM3 [PMID 27188386]; PITX2 [PMID 27188386]; PIWIL4 [PMID 27188386]; PKD1L2 [PMID 27188386]; PKDCC [PMID 27188386]; PKIA [PMID 27188386]; PKIB [PMID 27188386]; PKM [PMID 27188386]; PKNOX2 [PMID 27188386]; PKP2 [PMID 27188386]; PKP3 [PMID 27188386]; PKP4 [PMID 27188386]; PLA2G12A [PMID 27188386]; PLA2G2A [PMID 27188386]; PLA2G3 [PMID 27188386]; PLA2G4A [PMID 27188386]; PLA2G7 [PMID 27188386]; PLAAT1 [PMID 27188386]; PLAAT3 [PMID 27188386]; PLAAT5 [PMID 27188386].
NOG controls expression of PLAC1 [PMID 27188386]; PLAC8 [PMID 27188386]; PLAC9 [PMID 27188386]; PLAG1 [PMID 27188386]; PLAGL1 [PMID 27188386]; PLAGL2 [PMID 27188386]; PLAT [PMID 27188386]; PLAU [PMID 27188386]; PLBD1 [PMID 27188386]; PLCE1 [PMID 27188386]; PLCG2 [PMID 27188386]; PLCH1 [PMID 27188386]; PLCL2 [PMID 27188386]; PLCXD2 [PMID 27188386]; PLCXD3 [PMID 27188386]; PLD1 [PMID 27188386]; PLD3 [PMID 27188386]; PLD5 [PMID 27188386]; PLEKHA1 [PMID 27188386]; PLEKHA2 [PMID 27188386]; PLEKHA3 [PMID 27188386]; PLEKHA8 [PMID 27188386]; PLEKHB1 [PMID 27188386]; PLEKHF2 [PMID 27188386]; PLEKHG1 [PMID 27188386].
NOG controls expression of PLEKHG4 [PMID 27188386]; PLEKHG4B [PMID 27188386]; PLEKHG6 [PMID 27188386]; PLEKHH1 [PMID 27188386]; PLEKHH2 [PMID 27188386]; PLEKHM3 [PMID 27188386]; PLK2 [PMID 27188386]; PLLP [PMID 27188386]; PLOD2 [PMID 27188386]; PLP1 [PMID 27188386]; PLP2 [PMID 27188386]; PLPP1 [PMID 27188386]; PLPP2 [PMID 27188386]; PLPP4 [PMID 27188386]; PLPP5 [PMID 27188386]; PLPP7 [PMID 27188386]; PLPPR4 [PMID 27188386]; PLPPR5 [PMID 27188386]; PLS1 [PMID 27188386]; PLS3 [PMID 27188386]; PLSCR1 [PMID 27188386]; PLSCR4 [PMID 27188386]; PLTP [PMID 27188386]; PLXDC1 [PMID 27188386]; PLXDC2 [PMID 27188386].
NOG controls expression of PLXNA2 [PMID 27188386]; PLXNA4 [PMID 27188386]; PLXNC1 [PMID 27188386]; PLXND1 [PMID 27188386]; PM20D2 [PMID 27188386]; PMAIP1 [PMID 27188386]; PMEL [PMID 27188386]; PMEPA1 [PMID 27188386]; PML [PMID 27188386]; PMM2 [PMID 27188386]; PMP2 [PMID 27188386]; PMP22 [PMID 27188386]; PMS1 [PMID 27188386]; PMS2P2 [PMID 27188386]; PMVK [PMID 27188386]; PNCK [PMID 27188386]; PNISR [PMID 27188386]; PNLIPRP2 [PMID 27188386]; PNMA2 [PMID 27188386]; PNMA8A [PMID 27188386]; PNN [PMID 27188386]; PNP [PMID 27188386]; PNPLA3 [PMID 27188386]; PNPO [PMID 27188386]; PODXL [PMID 27188386].
NOG controls expression of PODXL2 [PMID 27188386]; POF1B [PMID 27188386]; POFUT2 [PMID 27188386]; POGZ [PMID 27188386]; POLD3 [PMID 27188386]; POLH [PMID 27188386]; POLI [PMID 27188386]; POLQ [PMID 27188386]; POLR1HASP [PMID 27188386]; POLR3G [PMID 27188386]; POMT2 [PMID 27188386]; PON1 [PMID 27188386]; POP1 [PMID 27188386]; POPDC3 [PMID 27188386]; POSTN [PMID 27188386]; POU2F1 [PMID 27188386]; POU2F3 [PMID 27188386]; POU3F1 [PMID 27188386]; POU3F2 [PMID 27188386]; POU4F1 [PMID 27188386]; POU5F1B [PMID 27188386]; POU5F1P3 [PMID 27188386]; POU5F1P4 [PMID 27188386]; PPA1 [PMID 27188386]; PPARA [PMID 27188386].
NOG controls expression of PPARG [PMID 27188386]; PPARGC1A [PMID 27188386]; PPARGC1B [PMID 27188386]; PPFIA3 [PMID 27188386]; PPFIA4 [PMID 27188386]; PPFIBP2 [PMID 27188386]; PPIB [PMID 27188386]; PPIC [PMID 27188386]; PPIE [PMID 27188386]; PPIF [PMID 27188386]; PPIG [PMID 27188386]; PPIL2 [PMID 27188386]; PPIL6 [PMID 27188386]; PPL [PMID 27188386]; PPM1A [PMID 27188386]; PPM1D [PMID 27188386]; PPM1H [PMID 27188386]; PPM1J [PMID 27188386]; PPM1K [PMID 27188386]; PPM1L [PMID 27188386]; PPM1N [PMID 27188386]; PPME1 [PMID 27188386]; PPOX [PMID 27188386]; PPP1R13L [PMID 27188386]; PPP1R14A [PMID 27188386].
NOG controls expression of PPP1R14C [PMID 27188386]; PPP1R15A [PMID 27188386]; PPP1R16A [PMID 27188386]; PPP1R17 [PMID 27188386]; PPP1R1A [PMID 27188386]; PPP1R1B [PMID 27188386]; PPP1R1C [PMID 27188386]; PPP1R2 [PMID 27188386]; PPP1R26 [PMID 27188386]; PPP1R3B [PMID 27188386]; PPP1R3C [PMID 27188386]; PPP1R3D [PMID 27188386]; PPP1R3E [PMID 27188386]; PPP1R9A [PMID 27188386]; PPP2CA [PMID 27188386]; PPP2R1B [PMID 27188386]; PPP2R2A [PMID 27188386]; PPP2R2B [PMID 27188386]; PPP2R2C [PMID 27188386]; PPP2R2D [PMID 27188386]; PPP2R5A [PMID 27188386]; PPP2R5C [PMID 27188386]; PPP2R5E [PMID 27188386]; PPP3CA [PMID 27188386]; PPP3CC [PMID 27188386].
NOG controls expression of PPP3R1 [PMID 27188386]; PPP4R2 [PMID 27188386]; PPP4R3B [PMID 27188386]; PPP4R4 [PMID 27188386]; PPP5D1P [PMID 27188386]; PRADC1 [PMID 27188386]; PRAG1 [PMID 27188386]; PRCC [PMID 27188386]; PRCP [PMID 27188386]; PRDM1 [PMID 27188386]; PRDM14 [PMID 27188386]; PRDM16 [PMID 27188386]; PRDM16-DT [PMID 27188386]; PRDM2 [PMID 27188386]; PRDM5 [PMID 27188386]; PRDX1 [PMID 27188386]; PRELID3A [PMID 27188386]; PRELP [PMID 27188386]; PREP [PMID 27188386]; PREX1 [PMID 27188386]; PREX2 [PMID 27188386]; PRICKLE1 [PMID 27188386]; PRICKLE2 [PMID 27188386]; PRIM2 [PMID 27188386]; PRIMA1 [PMID 27188386].
NOG controls expression of PRKAA2 [PMID 27188386]; PRKACA [PMID 27188386]; PRKACB [PMID 27188386]; PRKAG2 [PMID 27188386]; PRKAG2-AS1 [PMID 27188386]; PRKAR1A [PMID 27188386]; PRKAR2A [PMID 27188386]; PRKCA [PMID 27188386]; PRKCB [PMID 27188386]; PRKCE [PMID 27188386]; PRKCH [PMID 27188386]; PRKD1 [PMID 27188386]; PRKG1 [PMID 27188386]; PRKX [PMID 27188386]; PRKXP1 [PMID 27188386]; PRMT1 [PMID 27188386]; PRMT2 [PMID 27188386]; PRMT8 [PMID 27188386]; PRNP [PMID 27188386]; PROC [PMID 27188386]; PROCA1 [PMID 27188386]; PROCR [PMID 27188386]; PRODH [PMID 27188386]; PROK2 [PMID 27188386]; PROM1 [PMID 27188386].
NOG controls expression of PRORSD1P [PMID 27188386]; PROS1 [PMID 27188386]; PROSER2 [PMID 27188386]; PROX1 [PMID 27188386]; PRPF18 [PMID 27188386]; PRPS1 [PMID 27188386]; PRPS2 [PMID 27188386]; PRR14L [PMID 27188386]; PRR15 [PMID 27188386]; PRR16 [PMID 27188386]; PRR5L [PMID 27188386]; PRRC2C [PMID 27188386]; PRRG1 [PMID 27188386]; PRRG3 [PMID 27188386]; PRRG4 [PMID 27188386]; PRRT1 [PMID 27188386]; PRRT2 [PMID 27188386]; PRRX1 [PMID 27188386]; PRSS12 [PMID 27188386]; PRSS16 [PMID 27188386]; PRSS2 [PMID 27188386]; PRSS23 [PMID 27188386]; PRSS35 [PMID 27188386]; PRSS8 [PMID 27188386]; PRUNE2 [PMID 27188386].
NOG controls expression of PRXL2A [PMID 27188386]; PRXL2C [PMID 27188386]; PSAT1 [PMID 27188386]; PSD3 [PMID 27188386]; PSIP1 [PMID 27188386]; PSMA3-AS1 [PMID 27188386]; PSMA5 [PMID 27188386]; PSMB10 [PMID 27188386]; PSMB7 [PMID 27188386]; PSMB8 [PMID 27188386]; PSMB9 [PMID 27188386]; PSMD11 [PMID 27188386]; PSMD7 [PMID 27188386]; PSME3 [PMID 27188386]; PSME4 [PMID 27188386]; PSMG1 [PMID 27188386]; PSMG4 [PMID 27188386]; PSPC1 [PMID 27188386]; PSPH [PMID 27188386]; PSTK [PMID 27188386]; PSTPIP2 [PMID 27188386]; PTAR1 [PMID 27188386]; PTBP1 [PMID 27188386]; PTBP2 [PMID 27188386]; PTCH1 [PMID 27188386].
NOG controls expression of PTCHD1 [PMID 27188386]; PTCHD4 [PMID 27188386]; PTEN [PMID 27188386]; PTGER3 [PMID 27188386]; PTGER4 [PMID 27188386]; PTGFRN [PMID 27188386]; PTGIS [PMID 27188386]; PTGR1 [PMID 27188386]; PTGR2 [PMID 27188386]; PTGR3 [PMID 27188386]; PTGS1 [PMID 27188386]; PTGS2 [PMID 27188386]; PTH1R [PMID 27188386]; PTK2 [PMID 27188386]; PTMS [PMID 27188386]; PTN [PMID 27188386]; PTP4A3 [PMID 27188386]; PTPDC1 [PMID 27188386]; PTPN11 [PMID 27188386]; PTPN12 [PMID 27188386]; PTPN13 [PMID 27188386]; PTPN21 [PMID 27188386]; PTPN3 [PMID 27188386]; PTPN5 [PMID 27188386]; PTPRD [PMID 27188386].
NOG controls expression of PTPRE [PMID 27188386]; PTPRJ [PMID 27188386]; PTPRM [PMID 27188386]; PTPRN2 [PMID 27188386]; PTPRO [PMID 27188386]; PTPRS [PMID 27188386]; PTPRZ1 [PMID 27188386]; PTRH1 [PMID 27188386]; PTTG1 [PMID 27188386]; PTX3 [PMID 27188386]; PURB [PMID 27188386]; PURG [PMID 27188386]; PURPL [PMID 27188386]; PVALB [PMID 27188386]; PVT1 [PMID 27188386]; PWAR5 [PMID 27188386]; PWRN1 [PMID 27188386]; PWWP2A [PMID 27188386]; PWWP2B [PMID 27188386]; PWWP3A [PMID 27188386]; PWWP3B [PMID 27188386]; PXDC1 [PMID 27188386]; PXK [PMID 27188386]; PXMP4 [PMID 27188386]; PXN [PMID 27188386].
NOG controls expression of PXYLP1 [PMID 27188386]; PYCARD [PMID 27188386]; PYCR2 [PMID 27188386]; PYGL [PMID 27188386]; PYGM [PMID 27188386]; PYGO1 [PMID 27188386]; PYM1 [PMID 27188386]; PYROXD1 [PMID 27188386]; PYROXD2 [PMID 27188386]; PYY [PMID 27188386]; QKI [PMID 27188386]; QRFPR [PMID 27188386]; R3HDM2 [PMID 27188386]; RAB11FIP1 [PMID 27188386]; RAB11FIP3 [PMID 27188386]; RAB11FIP4 [PMID 27188386]; RAB11FIP5 [PMID 27188386]; RAB13 [PMID 27188386]; RAB15 [PMID 27188386]; RAB17 [PMID 27188386]; RAB18 [PMID 27188386]; RAB20 [PMID 27188386]; RAB25 [PMID 27188386]; RAB27A [PMID 27188386]; RAB27B [PMID 27188386].
NOG controls expression of RAB29 [PMID 27188386]; RAB31 [PMID 27188386]; RAB33A [PMID 27188386]; RAB33B [PMID 27188386]; RAB38 [PMID 27188386]; RAB39B [PMID 27188386]; RAB3A [PMID 27188386]; RAB3B [PMID 27188386]; RAB3C [PMID 27188386]; RAB3GAP2 [PMID 27188386]; RAB3IP [PMID 27188386]; RAB40B [PMID 27188386]; RAB6A [PMID 27188386]; RAB6B [PMID 27188386]; RAB7A [PMID 27188386]; RAB7B [PMID 27188386]; RAB8B [PMID 27188386]; RABEP1 [PMID 27188386]; RABGAP1L [PMID 27188386]; RABGEF1 [PMID 27188386]; RABGGTB [PMID 27188386]; RAC2 [PMID 27188386]; RACK1 [PMID 27188386]; RAD1 [PMID 27188386]; RAD21 [PMID 27188386].
NOG controls expression of RAD51B [PMID 27188386]; RAD51C [PMID 27188386]; RAD54B [PMID 27188386]; RADX [PMID 27188386]; RAG1 [PMID 27188386]; RAI2 [PMID 27188386]; RALB [PMID 27188386]; RALGPS1 [PMID 27188386]; RAMP1 [PMID 27188386]; RANBP17 [PMID 27188386]; RANBP9 [PMID 27188386]; RAP1GAP [PMID 27188386]; RAP1GAP2 [PMID 27188386]; RAP1GDS1 [PMID 27188386]; RAP2B [PMID 27188386]; RARB [PMID 27188386]; RARRES1 [PMID 27188386]; RARRES2 [PMID 27188386]; RASA2 [PMID 27188386]; RASA3 [PMID 27188386]; RASD1 [PMID 27188386]; RASEF [PMID 27188386]; RASGEF1A [PMID 27188386]; RASGEF1C [PMID 27188386]; RASGRF2 [PMID 27188386].
NOG controls expression of RASGRP1 [PMID 27188386]; RASGRP2 [PMID 27188386]; RASL11B [PMID 27188386]; RASL12 [PMID 27188386]; RASSF10 [PMID 27188386]; RASSF2 [PMID 27188386]; RASSF3 [PMID 27188386]; RASSF4 [PMID 27188386]; RASSF5 [PMID 27188386]; RASSF6 [PMID 27188386]; RAVER2 [PMID 27188386]; RAX [PMID 27188386]; RB1-DT [PMID 27188386]; RBAK [PMID 27188386]; RBBP4 [PMID 27188386]; RBBP6 [PMID 27188386]; RBFA [PMID 27188386]; RBFOX1 [PMID 27188386]; RBFOX3 [PMID 27188386]; RBM11 [PMID 27188386]; RBM12 [PMID 27188386]; RBM12B [PMID 27188386]; RBM20 [PMID 27188386]; RBM24 [PMID 27188386]; RBM25 [PMID 27188386].
NOG controls expression of RBM26 [PMID 27188386]; RBM34 [PMID 27188386]; RBM43 [PMID 27188386]; RBM47 [PMID 27188386]; RBM8A [PMID 27188386]; RBMS1 [PMID 27188386]; RBMS3 [PMID 27188386]; RBMX [PMID 27188386]; RBP1 [PMID 27188386]; RBP7 [PMID 27188386]; RBPMS [PMID 27188386]; RBPMS2 [PMID 27188386]; RCAN1 [PMID 27188386]; RCAN2 [PMID 27188386]; RCBTB2 [PMID 27188386]; RCN2 [PMID 27188386]; RCN3 [PMID 27188386]; RCOR2 [PMID 27188386]; RCSD1 [PMID 27188386]; RDH10 [PMID 27188386]; RDH12 [PMID 27188386]; RDM1 [PMID 27188386]; REC8 [PMID 27188386]; RECK [PMID 27188386]; REEP1 [PMID 27188386].
NOG controls expression of REEP5 [PMID 27188386]; REEP6 [PMID 27188386]; REG1B [PMID 27188386]; RELB [PMID 27188386]; RELL1 [PMID 27188386]; RELN [PMID 27188386]; REPS2 [PMID 27188386]; RERE [PMID 27188386]; RERG [PMID 27188386]; REST [PMID 27188386]; RET [PMID 27188386]; RETREG1 [PMID 27188386]; REV1 [PMID 27188386]; REV3L [PMID 27188386]; REXO2 [PMID 27188386]; REXO6P [PMID 27188386]; RFFL [PMID 27188386]; RFK [PMID 27188386]; RFLNA [PMID 27188386]; RFLNB [PMID 27188386]; RFPL2 [PMID 27188386]; RFPL3 [PMID 27188386]; RFPL3S [PMID 27188386]; RFTN1 [PMID 27188386]; RFTN2 [PMID 27188386].
NOG controls expression of RFX2 [PMID 27188386]; RFX3 [PMID 27188386]; RFX4 [PMID 27188386]; RFX7 [PMID 27188386]; RFXAP [PMID 27188386]; RGCC [PMID 27188386]; RGL3 [PMID 27188386]; RGMA [PMID 27188386]; RGMB [PMID 27188386]; RGN [PMID 27188386]; RGS10 [PMID 27188386]; RGS17 [PMID 27188386]; RGS20 [PMID 27188386]; RGS4 [PMID 27188386]; RGS5 [PMID 27188386]; RGS7 [PMID 27188386]; RGS9 [PMID 27188386]; RHBDF1 [PMID 27188386]; RHBDL3 [PMID 27188386]; RHEBL1 [PMID 27188386]; RHNO1 [PMID 27188386]; RHOB [PMID 27188386]; RHOBTB1 [PMID 27188386]; RHOBTB2 [PMID 27188386]; RHOBTB3 [PMID 27188386].
NOG controls expression of RHOC [PMID 27188386]; RHOF [PMID 27188386]; RHOH [PMID 27188386]; RHOJ [PMID 27188386]; RHOQ [PMID 27188386]; RHOU [PMID 27188386]; RHPN2 [PMID 27188386]; RIBC1 [PMID 27188386]; RIGI [PMID 27188386]; RIMBP2 [PMID 27188386]; RIMKLB [PMID 27188386]; RIMS1 [PMID 27188386]; RIMS2 [PMID 27188386]; RIMS3 [PMID 27188386]; RIMS4 [PMID 27188386]; RIN2 [PMID 27188386]; RIOX2 [PMID 27188386]; RIPK4 [PMID 27188386]; RIPOR2 [PMID 27188386]; RIPPLY1 [PMID 27188386]; RIPPLY3 [PMID 27188386]; RIT1 [PMID 27188386]; RLIG1 [PMID 27188386]; RLIM [PMID 27188386]; RLN2 [PMID 27188386].
NOG controls expression of RMC1 [PMID 27188386]; RMI2 [PMID 27188386]; RMST [PMID 27188386]; RNASE1 [PMID 27188386]; RNASE4 [PMID 27188386]; RNASEH1 [PMID 27188386]; RNASEH2B [PMID 27188386]; RND1 [PMID 27188386]; RND2 [PMID 27188386]; RND3 [PMID 27188386]; RNF125 [PMID 27188386]; RNF128 [PMID 27188386]; RNF130 [PMID 27188386]; RNF135 [PMID 27188386]; RNF144B [PMID 27188386]; RNF150 [PMID 27188386]; RNF157 [PMID 27188386]; RNF175 [PMID 27188386]; RNF182 [PMID 27188386]; RNF217 [PMID 27188386]; RNF32 [PMID 27188386]; RNF32-DT [PMID 27188386]; RNF43 [PMID 27188386]; RNF44 [PMID 27188386]; RNFT1 [PMID 27188386].
NOG controls expression of RNFT2 [PMID 27188386]; RNLS [PMID 27188386]; RNPC3 [PMID 27188386]; ROBO1 [PMID 27188386]; ROBO2 [PMID 27188386]; ROBO3 [PMID 27188386]; ROM1 [PMID 27188386]; ROR1 [PMID 27188386]; ROR2 [PMID 27188386]; RORA [PMID 27188386]; RORB [PMID 27188386]; RPAIN [PMID 27188386]; RPAP3 [PMID 27188386]; RPH3AL [PMID 27188386]; RPL13A [PMID 27188386]; RPL15 [PMID 27188386]; RPL22 [PMID 27188386]; RPL22L1 [PMID 27188386]; RPL27A [PMID 27188386]; RPL31 [PMID 27188386]; RPL37 [PMID 27188386]; RPP25 [PMID 27188386]; RPP40 [PMID 27188386]; RPRD1A [PMID 27188386]; RPRD2 [PMID 27188386].
NOG controls expression of RPRM [PMID 27188386]; RPRML [PMID 27188386]; RPS15 [PMID 27188386]; RPS15A [PMID 27188386]; RPS23 [PMID 27188386]; RPS24 [PMID 27188386]; RPS27 [PMID 27188386]; RPS27L [PMID 27188386]; RPS6KA2 [PMID 27188386]; RPS6KA5 [PMID 27188386]; RPS6KA6 [PMID 27188386]; RPUSD3 [PMID 27188386]; RRAGC [PMID 27188386]; RRAGD [PMID 27188386]; RRAS [PMID 27188386]; RRBP1 [PMID 27188386]; RREB1 [PMID 27188386]; RRM1 [PMID 27188386]; RRM2B [PMID 27188386]; RRN3P3 [PMID 27188386]; RRP15 [PMID 27188386]; RRS1 [PMID 27188386]; RSBN1 [PMID 27188386]; RSF1 [PMID 27188386]; RSKR [PMID 27188386].
NOG controls expression of RSL1D1 [PMID 27188386]; RSPH1 [PMID 27188386]; RSPH9 [PMID 27188386]; RSPO2 [PMID 27188386]; RSPO3 [PMID 27188386]; RSU1 [PMID 27188386]; RTKN2 [PMID 27188386]; RTL5 [PMID 27188386]; RTN1 [PMID 27188386]; RTN2 [PMID 27188386]; RTN3 [PMID 27188386]; RTN4 [PMID 27188386]; RTN4IP1 [PMID 27188386]; RTN4R [PMID 27188386]; RTN4RL1 [PMID 27188386]; RTP1 [PMID 27188386]; RUBCN [PMID 27188386]; RUBCNL [PMID 27188386]; RUFY2 [PMID 27188386]; RUFY3 [PMID 27188386]; RUNDC3B [PMID 27188386]; RUNX1T1 [PMID 27188386]; RUNX2 [PMID 27188386]; RUNX3 [PMID 27188386]; RWDD2A [PMID 27188386].
NOG controls expression of RYR3 [PMID 27188386]; S100A10 [PMID 27188386]; S100A11 [PMID 27188386]; S100A14 [PMID 27188386]; S100A4 [PMID 27188386]; S100A6 [PMID 27188386]; S100A8 [PMID 27188386]; S100B [PMID 27188386]; S100PBP [PMID 27188386]; S1PR3 [PMID 27188386]; S1PR5 [PMID 27188386]; SAFB [PMID 27188386]; SALL1 [PMID 27188386]; SALL2 [PMID 27188386]; SALL3 [PMID 27188386]; SALL4 [PMID 27188386]; SAMD11 [PMID 27188386]; SAMD13 [PMID 27188386]; SAMD14 [PMID 27188386]; SAMD4A [PMID 27188386]; SAMD5 [PMID 27188386]; SAMHD1 [PMID 27188386]; SAPCD2 [PMID 27188386]; SAR1B [PMID 27188386]; SARS1 [PMID 27188386].
NOG controls expression of SART3 [PMID 27188386]; SAT1 [PMID 27188386]; SAT2 [PMID 27188386]; SATB1 [PMID 27188386]; SATB2 [PMID 27188386]; SBF2 [PMID 27188386]; SBK1 [PMID 27188386]; SBNO1 [PMID 27188386]; SC5D [PMID 27188386]; SCAF4 [PMID 27188386]; SCAI [PMID 27188386]; SCAMP1 [PMID 27188386]; SCAMP1-AS1 [PMID 27188386]; SCAPER [PMID 27188386]; SCARA3 [PMID 27188386]; SCARB1 [PMID 27188386]; SCARNA17 [PMID 27188386]; SCCPDH [PMID 27188386]; SCD5 [PMID 27188386]; SCEL [PMID 27188386]; SCFD2 [PMID 27188386]; SCG2 [PMID 27188386]; SCG3 [PMID 27188386]; SCGB3A2 [PMID 27188386]; SCGN [PMID 27188386].
NOG controls expression of SCHIP1 [PMID 27188386]; SCIN [PMID 27188386]; SCLT1 [PMID 27188386]; SCML1 [PMID 27188386]; SCN1A [PMID 27188386]; SCN2A [PMID 27188386]; SCN2B [PMID 27188386]; SCN3A [PMID 27188386]; SCN4B [PMID 27188386]; SCN7A [PMID 27188386]; SCN8A [PMID 27188386]; SCN9A [PMID 27188386]; SCNN1A [PMID 27188386]; SCNN1G [PMID 27188386]; SCOC-AS1 [PMID 27188386]; SCPEP1 [PMID 27188386]; SCRG1 [PMID 27188386]; SCUBE2 [PMID 27188386]; SCUBE3 [PMID 27188386]; SCYL1 [PMID 27188386]; SDC2 [PMID 27188386]; SDC4 [PMID 27188386]; SDCBP2-AS1 [PMID 27188386]; SDCCAG8 [PMID 27188386]; SDF2L1 [PMID 27188386].
NOG controls expression of SDHAF4 [PMID 27188386]; SDK1 [PMID 27188386]; SDK2 [PMID 27188386]; SDSL [PMID 27188386]; SEC14L2 [PMID 27188386]; SEC14L5 [PMID 27188386]; SEC16B [PMID 27188386]; SEC22C [PMID 27188386]; SEC24B-AS1 [PMID 27188386]; SEC24D [PMID 27188386]; SEC31A [PMID 27188386]; SEC61A1 [PMID 27188386]; SEC61A2 [PMID 27188386]; SEC61B [PMID 27188386]; SEC62 [PMID 27188386]; SEL1L [PMID 27188386]; SEL1L3 [PMID 27188386]; SELENBP1 [PMID 27188386]; SELENOI [PMID 27188386]; SELENOM [PMID 27188386]; SELENOP [PMID 27188386]; SELENOT [PMID 27188386]; SELENOW [PMID 27188386]; SEMA3A [PMID 27188386]; SEMA3B [PMID 27188386].
NOG controls expression of SEMA3C [PMID 27188386]; SEMA3E [PMID 27188386]; SEMA3G [PMID 27188386]; SEMA4C [PMID 27188386]; SEMA4D [PMID 27188386]; SEMA5A [PMID 27188386]; SEMA5B [PMID 27188386]; SEMA6A [PMID 27188386]; SEMA6B [PMID 27188386]; SEMA6D [PMID 27188386]; SENP6 [PMID 27188386]; SENP7 [PMID 27188386]; SENP8 [PMID 27188386]; SEPSECS [PMID 27188386]; SEPTIN10 [PMID 27188386]; SEPTIN11 [PMID 27188386]; SEPTIN4 [PMID 27188386]; SEPTIN6 [PMID 27188386]; SEPTIN7P2 [PMID 27188386]; SEPTIN8 [PMID 27188386]; SERAC1 [PMID 27188386]; SERF1A [PMID 27188386]; SERF2 [PMID 27188386]; SERGEF [PMID 27188386]; SERINC5 [PMID 27188386].
NOG controls expression of SERP2 [PMID 27188386]; SERPINA5 [PMID 27188386]; SERPINB1 [PMID 27188386]; SERPINB2 [PMID 27188386]; SERPINB6 [PMID 27188386]; SERPINB9 [PMID 27188386]; SERPINE1 [PMID 27188386]; SERPINE2 [PMID 27188386]; SERPINF1 [PMID 27188386]; SERPING1 [PMID 27188386]; SERPINH1 [PMID 27188386]; SERPINI1 [PMID 27188386]; SERTAD1 [PMID 27188386]; SERTAD2 [PMID 27188386]; SERTAD4 [PMID 27188386]; SESN1 [PMID 27188386]; SESN2 [PMID 27188386]; SESN3 [PMID 27188386]; SESTD1 [PMID 27188386]; SETBP1 [PMID 27188386]; SETD2 [PMID 27188386]; SETD3 [PMID 27188386]; SETD5 [PMID 27188386]; SETD7 [PMID 27188386]; SETD9 [PMID 27188386].
NOG controls expression of SETDB1 [PMID 27188386]; SETDB2 [PMID 27188386]; SEZ6 [PMID 27188386]; SEZ6L [PMID 27188386]; SEZ6L2 [PMID 27188386]; SF3A1 [PMID 27188386]; SF3B1 [PMID 27188386]; SF3B6 [PMID 27188386]; SFI1 [PMID 27188386]; SFMBT1 [PMID 27188386]; SFMBT2 [PMID 27188386]; SFN [PMID 27188386]; SFPQ [PMID 27188386]; SFRP1 [PMID 27188386]; SFRP2 [PMID 27188386]; SFRP4 [PMID 27188386]; SFXN2 [PMID 27188386]; SFXN3 [PMID 27188386]; SFXN5 [PMID 27188386]; SGCB [PMID 27188386]; SGCG [PMID 27188386]; SGK1 [PMID 27188386]; SGK2 [PMID 27188386]; SGK3 [PMID 27188386]; SGMS1 [PMID 27188386].
NOG controls expression of SGMS2 [PMID 27188386]; SGO1 [PMID 27188386]; SGPL1 [PMID 27188386]; SGPP1 [PMID 27188386]; SGPP2 [PMID 27188386]; SGSM3 [PMID 27188386]; SH2B3 [PMID 27188386]; SH2D3A [PMID 27188386]; SH2D4A [PMID 27188386]; SH2D5 [PMID 27188386]; SH3BGR [PMID 27188386]; SH3BP2 [PMID 27188386]; SH3BP5 [PMID 27188386]; SH3D19 [PMID 27188386]; SH3GL2 [PMID 27188386]; SH3GL3 [PMID 27188386]; SH3GLB2 [PMID 27188386]; SH3KBP1 [PMID 27188386]; SH3PXD2A [PMID 27188386]; SH3RF1 [PMID 27188386]; SH3YL1 [PMID 27188386]; SHANK2 [PMID 27188386]; SHANK3 [PMID 27188386]; SHB [PMID 27188386]; SHC1 [PMID 27188386].
NOG controls expression of SHC3 [PMID 27188386]; SHC4 [PMID 27188386]; SHE [PMID 27188386]; SHFL [PMID 27188386]; SHISA2 [PMID 27188386]; SHISA6 [PMID 27188386]; SHISA9 [PMID 27188386]; SHISAL1 [PMID 27188386]; SHLD1 [PMID 27188386]; SHMT2 [PMID 27188386]; SHOX2 [PMID 27188386]; SHQ1 [PMID 27188386]; SHROOM3 [PMID 27188386]; SHTN1 [PMID 27188386]; SIAH2 [PMID 27188386]; SIK1 [PMID 27188386]; SIK2 [PMID 27188386]; SIK3 [PMID 27188386]; SIM2 [PMID 27188386]; SIN3A [PMID 27188386]; SINHCAF [PMID 27188386]; SIPA1L1 [PMID 27188386]; SIPA1L2 [PMID 27188386]; SIPA1L3 [PMID 27188386]; SIX1 [PMID 27188386].
NOG controls expression of SIX3 [PMID 27188386]; SIX3-AS1 [PMID 27188386]; SIX5 [PMID 27188386]; SIX6 [PMID 27188386]; SKA2 [PMID 27188386]; SKAP2 [PMID 27188386]; SKIDA1 [PMID 27188386]; SKIL [PMID 27188386]; SKP2 [PMID 27188386]; SLA2 [PMID 27188386]; SLAIN1 [PMID 27188386]; SLAIN2 [PMID 27188386]; SLC10A4 [PMID 27188386]; SLC10A7 [PMID 27188386]; SLC11A2 [PMID 27188386]; SLC12A2 [PMID 27188386]; SLC12A2-DT [PMID 27188386]; SLC12A7 [PMID 27188386]; SLC13A4 [PMID 27188386]; SLC15A3 [PMID 27188386]; SLC16A1 [PMID 27188386]; SLC16A1-AS1 [PMID 27188386]; SLC16A10 [PMID 27188386]; SLC16A14 [PMID 27188386]; SLC16A2 [PMID 27188386].
NOG controls expression of SLC16A3 [PMID 27188386]; SLC16A4 [PMID 27188386]; SLC16A5 [PMID 27188386]; SLC16A6 [PMID 27188386]; SLC16A7 [PMID 27188386]; SLC16A8 [PMID 27188386]; SLC16A9 [PMID 27188386]; SLC17A5 [PMID 27188386]; SLC18A2 [PMID 27188386]; SLC18B1 [PMID 27188386]; SLC19A3 [PMID 27188386]; SLC1A1 [PMID 27188386]; SLC1A2 [PMID 27188386]; SLC1A3 [PMID 27188386]; SLC1A4 [PMID 27188386]; SLC1A6 [PMID 27188386]; SLC20A2 [PMID 27188386]; SLC22A15 [PMID 27188386]; SLC22A23 [PMID 27188386]; SLC23A2 [PMID 27188386]; SLC24A3 [PMID 27188386]; SLC25A10 [PMID 27188386]; SLC25A12 [PMID 27188386]; SLC25A16 [PMID 27188386]; SLC25A20 [PMID 27188386].
NOG controls expression of SLC25A21 [PMID 27188386]; SLC25A21-AS1 [PMID 27188386]; SLC25A23 [PMID 27188386]; SLC25A27 [PMID 27188386]; SLC25A29 [PMID 27188386]; SLC25A30 [PMID 27188386]; SLC25A36 [PMID 27188386]; SLC25A37 [PMID 27188386]; SLC25A4 [PMID 27188386]; SLC25A43 [PMID 27188386]; SLC25A51 [PMID 27188386]; SLC25A53 [PMID 27188386]; SLC27A2 [PMID 27188386]; SLC27A4 [PMID 27188386]; SLC27A6 [PMID 27188386]; SLC29A1 [PMID 27188386]; SLC2A1 [PMID 27188386]; SLC2A12 [PMID 27188386]; SLC2A13 [PMID 27188386]; SLC2A3 [PMID 27188386]; SLC30A1 [PMID 27188386]; SLC30A10 [PMID 27188386]; SLC30A2 [PMID 27188386]; SLC30A4 [PMID 27188386]; SLC30A5 [PMID 27188386].
NOG controls expression of SLC31A1 [PMID 27188386]; SLC31A2 [PMID 27188386]; SLC32A1 [PMID 27188386]; SLC35B3 [PMID 27188386]; SLC35D1 [PMID 27188386]; SLC35D3 [PMID 27188386]; SLC35E2A [PMID 27188386]; SLC35E2B [PMID 27188386]; SLC35F2 [PMID 27188386]; SLC35F3 [PMID 27188386]; SLC35F6 [PMID 27188386]; SLC35G1 [PMID 27188386]; SLC35G2 [PMID 27188386]; SLC38A10 [PMID 27188386]; SLC38A4 [PMID 27188386]; SLC38A5 [PMID 27188386]; SLC38A6 [PMID 27188386]; SLC39A10 [PMID 27188386]; SLC39A11 [PMID 27188386]; SLC39A14 [PMID 27188386]; SLC39A6 [PMID 27188386]; SLC39A8 [PMID 27188386]; SLC3A1 [PMID 27188386]; SLC3A2 [PMID 27188386]; SLC40A1 [PMID 27188386].
NOG controls expression of SLC43A1 [PMID 27188386]; SLC44A1 [PMID 27188386]; SLC44A3 [PMID 27188386]; SLC44A5 [PMID 27188386]; SLC46A1 [PMID 27188386]; SLC46A3 [PMID 27188386]; SLC47A1 [PMID 27188386]; SLC49A4 [PMID 27188386]; SLC4A11 [PMID 27188386]; SLC4A7 [PMID 27188386]; SLC4A8 [PMID 27188386]; SLC52A3 [PMID 27188386]; SLC5A12 [PMID 27188386]; SLC5A3 [PMID 27188386]; SLC66A1LP [PMID 27188386]; SLC66A3 [PMID 27188386]; SLC6A11 [PMID 27188386]; SLC6A15 [PMID 27188386]; SLC6A16 [PMID 27188386]; SLC6A6 [PMID 27188386]; SLC6A8 [PMID 27188386]; SLC7A1 [PMID 27188386]; SLC7A10 [PMID 27188386]; SLC7A11 [PMID 27188386]; SLC7A2 [PMID 27188386].
NOG controls expression of SLC7A3 [PMID 27188386]; SLC7A5 [PMID 27188386]; SLC7A6 [PMID 27188386]; SLC7A7 [PMID 27188386]; SLC7A8 [PMID 27188386]; SLC8A1 [PMID 27188386]; SLC8A2 [PMID 27188386]; SLC8A3 [PMID 27188386]; SLC9A3-OT1 [PMID 27188386]; SLC9B2 [PMID 27188386]; SLCO1A2 [PMID 27188386]; SLCO1B1 [PMID 27188386]; SLCO4A1 [PMID 27188386]; SLCO4A1-AS1 [PMID 27188386]; SLCO4C1 [PMID 27188386]; SLCO6A1 [PMID 27188386]; SLF1 [PMID 27188386]; SLF2 [PMID 27188386]; SLFN11 [PMID 27188386]; SLFN12 [PMID 27188386]; SLFN13 [PMID 27188386]; SLFN5 [PMID 27188386]; SLIT1 [PMID 27188386]; SLIT2 [PMID 27188386]; SLIT3 [PMID 27188386].
NOG controls expression of SLITRK1 [PMID 27188386]; SLITRK3 [PMID 27188386]; SLITRK4 [PMID 27188386]; SLITRK5 [PMID 27188386]; SLITRK6 [PMID 27188386]; SLN [PMID 27188386]; SMAD1 [PMID 27188386]; SMAD2 [PMID 27188386]; SMAD4 [PMID 27188386]; SMAD7 [PMID 27188386]; SMAD9 [PMID 27188386]; SMAGP [PMID 27188386]; SMARCA2 [PMID 27188386]; SMARCA4 [PMID 27188386]; SMARCE1 [PMID 27188386]; SMC1A [PMID 27188386]; SMC3 [PMID 27188386]; SMC5 [PMID 27188386]; SMCHD1 [PMID 27188386]; SMCO4 [PMID 27188386]; SMCR8 [PMID 27188386]; SMDT1 [PMID 27188386]; SMG1P5 [PMID 27188386]; SMIM11 [PMID 27188386]; SMIM14 [PMID 27188386].
NOG controls expression of SMIM17 [PMID 27188386]; SMIM24 [PMID 27188386]; SMIM3 [PMID 27188386]; SMIM43 [PMID 27188386]; SMIM7 [PMID 27188386]; SMIM8 [PMID 27188386]; SMKR1 [PMID 27188386]; SMO [PMID 27188386]; SMOC1 [PMID 27188386]; SMOC2 [PMID 27188386]; SMPD1 [PMID 27188386]; SMPDL3A [PMID 27188386]; SMPDL3B [PMID 27188386]; SMPX [PMID 27188386]; SMYD2 [PMID 27188386]; SNAI2 [PMID 27188386]; SNAP23 [PMID 27188386]; SNAP25 [PMID 27188386]; SNAP91 [PMID 27188386]; SNAPC3 [PMID 27188386]; SNCA [PMID 27188386]; SNCAIP [PMID 27188386]; SNF8 [PMID 27188386]; SNHG10 [PMID 27188386]; SNHG12 [PMID 27188386].
NOG controls expression of SNHG4 [PMID 27188386]; SNHG8 [PMID 27188386]; SNORA21 [PMID 27188386]; SNRK [PMID 27188386]; SNRPA [PMID 27188386]; SNRPA1 [PMID 27188386]; SNRPN [PMID 27188386]; SNTB2 [PMID 27188386]; SNX1 [PMID 27188386]; SNX16 [PMID 27188386]; SNX18 [PMID 27188386]; SNX2 [PMID 27188386]; SNX24 [PMID 27188386]; SNX25 [PMID 27188386]; SNX33 [PMID 27188386]; SOAT1 [PMID 27188386]; SOBP [PMID 27188386]; SOCS1 [PMID 27188386]; SOCS2 [PMID 27188386]; SOCS3 [PMID 27188386]; SOCS5 [PMID 27188386]; SOCS6 [PMID 27188386]; SORBS1 [PMID 27188386]; SORBS2 [PMID 27188386]; SORCS1 [PMID 27188386].
NOG controls expression of SORCS2 [PMID 27188386]; SORCS3 [PMID 27188386]; SORD [PMID 27188386]; SORL1 [PMID 27188386]; SOST [PMID 27188386]; SOSTDC1 [PMID 27188386]; SOWAHC [PMID 27188386]; SOX1 [PMID 27188386]; SOX10 [PMID 17196394, 27188386]; SOX11 [PMID 27188386]; SOX12 [PMID 27188386]; SOX17 [PMID 27188386]; SOX2 [PMID 27188386]; SOX2-OT [PMID 27188386]; SOX21 [PMID 27188386]; SOX3 [PMID 27188386]; SOX4 [PMID 27188386]; SOX5 [PMID 27188386]; SOX6 [PMID 27188386]; SOX8 [PMID 27188386]; SOX9 [PMID 27188386]; SP110 [PMID 27188386]; SP140L [PMID 27188386]; SP2-AS1 [PMID 27188386]; SP3 [PMID 27188386].
NOG controls expression of SP4 [PMID 27188386]; SP5 [PMID 27188386]; SP6 [PMID 27188386]; SP8 [PMID 27188386]; SPA17 [PMID 27188386]; SPAG1 [PMID 27188386]; SPAG4 [PMID 27188386]; SPAG5 [PMID 27188386]; SPAG6 [PMID 27188386]; SPAG9 [PMID 27188386]; SPANXC [PMID 27188386]; SPARC [PMID 27188386]; SPAST [PMID 27188386]; SPATA13 [PMID 27188386]; SPATA18 [PMID 27188386]; SPATA6 [PMID 27188386]; SPATA6L [PMID 27188386]; SPATA7 [PMID 27188386]; SPATS2L [PMID 27188386]; SPCS3 [PMID 27188386]; SPECC1 [PMID 27188386]; SPEF2 [PMID 27188386]; SPHK1 [PMID 27188386]; SPIN3 [PMID 27188386]; SPIN4 [PMID 27188386].